albendazole sulfoxide
Homo sapiens, Comparative Toxicogenomics Database, MeSH C027186

Albendazole sulfoxide affects the activity of protein:
- TP53 (PMID 35435491)

Interactions in context:
- ABCG2 protein affects the transport of albendazole sulfoxide (PMID 15703302)
- albendazole sulfoxide inhibits the reaction [pregna-4,17-diene-3,16-dione results in decreased activity of NR1H4 protein] (PMID 25257666)
